mannosylglycerate biosynthesis I

Source: MetaCyc pathway diagram

Processes:
1. 3-phospho-D-glycerate + GDP-α-D-mannose => GDP + H+ + 2-O-(α-D-mannosyl)-3-phosphoglycerate
   catalysed by: MngA (needs or is activated by Mg2+)
2. 2-O-(α-D-mannosyl)-3-phosphoglycerate + H2O => phosphate + 2-O-(α-D-mannosyl)-D-glycerate
   catalysed by: MngB (needs or is activated by Mg2+)

Identifier: PWY-5656
